Organism: Homo sapiens
Assembly: Heterohexamer

Components:
TIMM8B (Mitochondrial import inner membrane translocase subunit Tim8 B, UniProt Q9Y5J9), 3 copies
TIMM13 (Mitochondrial import inner membrane translocase subunit Tim13, UniProt Q9Y5L4), 3 copies

Evidence: biological system reconstruction evidence based on paralogy evidence used in manual assertion (ECO:0005546)

Complex: TIM8B-TIM13 mitochondrial intermembrane space protein transporter complex
Complex Portal accession: CPX-6132

Facilitates transport of hydrophobic precursors of a distinct subgroup of inner membrane proteins through the aqueous intermembrane space as they exit the TOM40 channel complex (CPX-6121) in the outer membrane. Functions as a chaperone to maintain the hydrophobic membrane proteins in an import competent state and escorts substrates to the TIM22 insertion complex (CPX-6124), which mediates protein insertion into the membrane.

Gene Ontology: mitochondrial intermembrane space protein transporter complex (GO:0042719); mitochondrial intermembrane space (GO:0005758); protein insertion into mitochondrial inner membrane (GO:0045039); Tim8-Tim13 complex (GO:7770104)